Pathway figure: Schematic overview of the Nucleotide Excision Repair (NER) pathway
Paper: Function and Interactions of ERCC1-XPF in DNA Damage Response. Maryam Faridounnia, et al. Molecules. 2018 Dec;23(12):3205. PMC6320978, F1
Text mining of the figure suggests these Homo sapiens genes: RAD23B, XPA, ERCC1, PCNA
Text mining of the figure suggests these Mus musculus genes: Rad23b, Xpa, Ercc1, Pcna

Caption: Schematic overview of the Nucleotide Excision Repair (NER) pathway. Lesion recognition leads to GG-NER, whereas stalled transcription leads to TC-NER. This is followed by damage verification, incision at 5′ side by ERCC1-XPF and 3′ side of the lesion by XPG. The gap left after the incisions is refilled by DNA re-synthesis. Adapted from [,,].
